# SFRP4
Organism: Homo sapiens
Protein name: Secreted frizzled-related protein 4

Ligands in cell-cell communication lists:
WNT3 (Proto-oncogene Wnt-3): listed by CellPhoneDB v5, NicheNet v1; Signaling by WNT inhibition; ligand-ligand; inhibitory; predicted; PMID 12775774
WNT3A (Protein Wnt-3a): listed by CellPhoneDB v5, NicheNet v1; Signaling by WNT inhibition; ligand-ligand; inhibitory; predicted; PMID 12775774
WNT1 (Proto-oncogene Wnt-1): listed by CellPhoneDB v5; Signaling by WNT inhibition; ligand-ligand; inhibitory; PMID 12775774
WNT11 (Protein Wnt-11): listed by CellPhoneDB v5; Signaling by WNT inhibition; ligand-ligand; inhibitory; PMID 12775774
WNT16 (Protein Wnt-16): listed by CellPhoneDB v5; Signaling by WNT inhibition; ligand-ligand; inhibitory; PMID 12775774
WNT2 (Protein Wnt-2): listed by CellPhoneDB v5; Signaling by WNT inhibition; ligand-ligand; inhibitory; PMID 12775774
WNT2B (Protein Wnt-2b): listed by CellPhoneDB v5; Signaling by WNT inhibition; ligand-ligand; inhibitory; PMID 12775774
WNT4 (Protein Wnt-4): listed by CellPhoneDB v5; Signaling by WNT inhibition; ligand-ligand; inhibitory; PMID 12775774
WNT5A (Protein Wnt-5a): listed by CellPhoneDB v5; Signaling by WNT inhibition; ligand-ligand; inhibitory; PMID 12775774
WNT5B (Protein Wnt-5b): listed by CellPhoneDB v5; Signaling by WNT inhibition; ligand-ligand; inhibitory; PMID 12775774
WNT6 (Protein Wnt-6): listed by CellPhoneDB v5; Signaling by WNT inhibition; ligand-ligand; inhibitory; PMID 12775774
WNT7A (Protein Wnt-7a): listed by CellPhoneDB v5; Signaling by WNT inhibition; ligand-ligand; inhibitory; PMID 12775774
WNT7B (Protein Wnt-7b): listed by CellPhoneDB v5; Signaling by WNT inhibition; ligand-ligand; inhibitory; PMID 12775774
WNT8A (Protein Wnt-8a): listed by CellPhoneDB v5; Signaling by WNT inhibition; ligand-ligand; inhibitory; PMID 12775774
WNT8B (Protein Wnt-8b): listed by CellPhoneDB v5; Signaling by WNT inhibition; ligand-ligand; inhibitory; PMID 12775774
WNT9A (Protein Wnt-9a): listed by CellPhoneDB v5; Signaling by WNT inhibition; ligand-ligand; inhibitory; PMID 12775774
WNT9B (Protein Wnt-9b): listed by CellPhoneDB v5; Signaling by WNT inhibition; ligand-ligand; inhibitory; PMID 12775774